MAP2K4: pathway-derived functional interactions
Reactome functional interaction network. Organism: Homo sapiens.

- MAP2K4 acts on [activation, catalysis] MAPK10, MAPK11, MAPK14, MAPK3, MAPK8, MAPK9.
- MAP2K4 acts on [activation] PRKCD.
- MAP2K4 acts on [catalysis] MAPK12, MAPK13.
- MAP2K4 acts on and is acted on by [activation] CDK4.
- MAP2K4 is acted on by [activation, catalysis] MAP3K1, MAP3K7, MAP3K8.
- MAP2K4 is acted on by [activation] BCAR1, BIRC3, CASP10, CD40, CD40LG, CD95, CRADD, CRK, FADD, FAF1, FASLG, FLT4, MADD, MAP2K7, MAP3K12, MAP3K2, MAP3K3, MAP3K9, PAK1, RAC1, ROCK1, ROCK2, TNFRSF1A, TRADD, TRAF2, VEGFC, VEGFD.
- MAP2K4 is acted on by [catalysis] ARAF, BRAF, IKBKG, IRAK1, IRAK2, MAP3K10, MAP3K5, NOD1, NOD2, RAF1, RIPK2, TAB1, TAB2, TAB3, TRAF6, UBE2N, UBE2V1.
- MAP2K4 is functionally linked, without direction, to [same reaction] BTK, PRKCB, PRKCZ.
- MAP2K4 is inhibited by (-) [inhibition] DUSP10.